A compound

## Properties
- Formula: C17H29NO3S
- Exact mass: 327.1868
- Mol weight: 327.48

## Classification
- Pesticides > Pesticides > Herbicides > Cyclohexene oxime herbicides

This compound is Sethoxydim.
KEGG compound C18539

## Cross-references
- CAS: 74051-80-2
- PubChem: 124489213
- ChEBI: 81815
